Regulon: SutR regulon
Organism: Corynebacterium glutamicum ATCC 13032
Source: RegPrecise 3
Regulator type: Transcription factor
Regulation mode: repressor
Size: 2 genes in 1 operons
Method: comparative genomics reconstruction; positions are relative to the first gene's start codon
Biological process: Sulfur metabolism
Effector: Sulfate
Regulator family: ArsR
Regulator locus tag: cg0993
Regulog: SutR - Corynebacteriaceae

Regulated operons:
- sutR-sufP. Site: ATGATGGATCCGTCAT at -38 (score 6.6). Genes: sutR (cg0993): Predicted sulfate transport transcriptional regulator SutR, ArsR family; sufP (cg0992): Predicted sulfate permease.
